MIR567 (Homo sapiens): relations recorded in Comparative Toxicogenomics Database

MIR567 is affected by Lactic Acid [PMID 30851411].